Reaction class: C1c-C4a:C6a-*:C1a+O1a-C1a+O4a
KEGG reaction class RC00374 (atom-type changes at the reaction centre, the different atoms and the matched atoms)

Substrate-product pairs:
  Acetaldehyde / (S)-Lactate

Reactions:
  (S)-Lactate <=> Formate + Acetaldehyde (R00753)

Pathways:
  Pyruvate metabolism (rn00620)
  Metabolic pathways (rn01100)
